Pathway: polypeptide chain elongation
Organism: Kosmotoga olearia (strain ATCC BAA-1733 / DSM 21960 / TBF 19.5.1)

Class: Protein biosynthesis

Member: Elongation factor P, gene efp (Kole_2117), UniProt C5CI92
  Location: Cytoplasm
  Function: Involved in peptide bond synthesis. Stimulates efficient translation and peptide-bond synthesis on native or reconstituted 70S ribosomes in vitro. Probably functions indirectly by altering the affinity of the ribosome for aminoacyl-tRNA, thus increasing their reactivity as acceptors for peptidyl transferase.
  Evidence for the pathway: by sequence model
